Pathway: biotin biosynthesis
Organism: Prochlorococcus marinus (strain MIT 9303)

Class: Cofactor biosynthesis

Sub-pathway: biotin from 7,8-diaminononanoate
Step 2 of 2: Biotin synthase, gene bioB (P9303_09961), UniProt A2C8D5, EC 2.8.1.6
  (4R,5S)-dethiobiotin + (sulfur carrier)-SH + 2 reduced [2Fe-2S]-[ferredoxin] + 2 S-adenosyl-L-methionine = (sulfur carrier)-H + biotin + 2 5'-deoxyadenosine + 2 L-methionine + 2 oxidized [2Fe-2S]-[ferredoxin] [RHEA:22060]
  Cofactors: [4Fe-4S] cluster, [2Fe-2S] cluster
  Evidence for the pathway: by sequence model
